A KEGG ortholog group

[Functional classification]
* KEGG Orthology (KO) > Brite Hierarchies > Protein families: genetic information processing > Transcription machinery
* KEGG Orthology (KO) > Brite Hierarchies > Protein families: genetic information processing > Chromosome and associated proteins
* Transcription machinery > Eukaryotic type > RNA polymerase II system > Coactivators > SAGA/TFTC/STAGA complex
* Chromosome and associated proteins > Eukaryotic type > Histone modification proteins > HAT complexes > SAGA complex
* Chromosome and associated proteins > Eukaryotic type > Histone modification proteins > HAT complexes > SLIK complex

Name of this ortholog: transcription factor SPT20
KEGG ortholog K11361
Symbol: SPT20, ADA5

[Genes in model organisms]
* Saccharomyces cerevisiae (budding yeast): SPT20
* Schizosaccharomyces pombe (fission yeast): spt20

[References]
* Wu PY and Winston F. Analysis of Spt7 function in the Saccharomyces cerevisiae SAGA coactivator complex. Mol Cell Biol 22:5367-79 (2002) PMID:12101232
* Grant PA et al. Expanded lysine acetylation specificity of Gcn5 in native complexes. J Biol Chem 274:5895-900 (1999) PMID:10026213
